Reaction: ethanol + acetate = Acetic ester + H2O
Not balanced or not checked.

The same reaction in each source database:
- BiGG: Acetate + Ethanol + H+ = H2O H2O + Acetic ester C4H8O2

Names: Ethyl acetate hydrolyzing esterase

Source identifiers: BiGG ACHLE3
MetaNetX MNXR152769
